CD40 (Homo sapiens): relations recorded in Comparative Toxicogenomics Database
This database curates links between chemicals and genes. Its gene-to-gene pairs are inferred by rule, often only because both genes are linked to the same chemical, so the cited papers may not show a direct effect.

CD40 changes the state of EIF4E; EIF4EBP1.
CD40 controls expression of IL18.
CD40 has its expression controlled by GSTM1 [PMID 21169129]; HBA1 [PMID 21169129]; HBA2 [PMID 21169129]; HRH1 [PMID 11306145]; HRH2 [PMID 11306145]; INS [PMID 28628672]; NOG [PMID 27188386]; TNF [PMID 30096344].
CD40 has its state changed by IFNG [PMID 16224278].
CD40 is affected by (-)-demecolcine [PMID 23649840]; 1-chloro-2,4-dinitrobenzene [PMID 17636246, 21742781]; 17beta-hydroxy-5alpha-androstan-3-one [PMID 16317058]; 2-palmitoylglycerol [PMID 37199045]; 3-isobutyl-1-methyl-7H-xanthine [PMID 28628672]; 4,4'-sulfonyldiphenol [PMID 33312107]; 4-DAMP(1+) [PMID 16879495]; 5-aza-2'-deoxycytidine [PMID 19401350]; 5-fluorouracil [PMID 15611226]; Arsenic [PMID 19962721, 27838757]; Arsenic Trioxide [PMID 27430728]; Atropine [PMID 16879495]; BAY11-7085 [PMID 17636246]; CGP 52608 [PMID 28238834]; Calcimycin; Delta(9)-tetrahydrocannabinol [PMID 18163980, 32942172]; Eicosapentaenoic Acid [PMID 15684433]; Glyphosate [PMID 31874349]; Gold [PMID 28433809]; L-ascorbic acid [PMID 16443354]; Mercury [PMID 16823088]; N(alpha)-methyl-L-tryptophan [PMID 31054353]; S-(1,2-dichlorovinyl)-L-cysteine [PMID 35811015]; U-73122 [PMID 16879495]; Vincristine [PMID 23649840].
CD40 is affected by Zinc deficiency [PMID 16979875]; aldehyde [PMID 25014914]; all-trans-retinoic acid [PMID 15454112, 16443354, 33167477]; aluminium hydroxide [PMID 11160013]; ampicillin [PMID 25091725]; apigenin [PMID 16601352]; arachidonic acid [PMID 15684433]; aristolochic acid A [PMID 33212167]; arsenite(3-) [PMID 28499612]; asbestos [PMID 22398240]; atorvastatin [PMID 16387846]; benzo[a]pyrene [PMID 27901495]; betamethasone valerate [PMID 15940147]; bicalutamide [PMID 16317058]; bis(2-ethylhexyl) phthalate [PMID 28412506]; bisphenol A [PMID 28628672, 33312107, 34947998]; bisphenol F [PMID 33312107]; butanal [PMID 26079696]; calcitriol [PMID 10679076]; cannabidiol [PMID 27932991]; carbachol [PMID 16879495]; choline [PMID 30116142]; cisplatin [PMID 27392435]; curcumin [PMID 16101141, 27430728]; cyanocob(III)alamin [PMID 30116142].
CD40 is affected by dexamethasone [PMID 28628672]; dorsomorphin [PMID 27188386]; doxorubicin [PMID 27181935, 29803840]; entinostat [PMID 27188386]; fenofibrate [PMID 20520642]; fisetin [PMID 16601352]; fluoride salt [PMID 19962721]; folic acid [PMID 30116142]; formaldehyde [PMID 23649840]; gemcitabine [PMID 17039268, 20531411]; gold molecular entity [PMID 30096344]; helenalin [PMID 15894585]; histamine [PMID 11306145]; indometacin [PMID 28628672]; lipopolysaccharide [PMID 10975854, 11884429, 12057914, 15246609, 15618177, 16299289 and 21 more]; luteolin [PMID 16601352]; mercury dibromide [PMID 26272509, 27188386]; muramyl dipeptide [PMID 16299289]; nickel atom [PMID 24768652, 25583101]; nickel sulfate [PMID 17636246, 25673294]; o-anisidine [PMID 28089782]; paracetamol [PMID 31059760]; paraquat [PMID 18836921]; pentanal [PMID 26079696]; perfluorononanoic acid [PMID 32916415].
CD40 is affected by perfluoroundecanoic acid [PMID 32916415]; pevonedistat [PMID 24634471]; phenethyl isothiocyanate [PMID 20423518, 23724058]; phenylmercury acetate [PMID 26272509, 27188386]; phorbol 13-acetate 12-myristate [PMID 16979875]; pirenzepine [PMID 16879495]; poly(I:C) [PMID 15246609, 16224278]; poly(ethylene imine) [PMID 28433809]; polysaccharide [PMID 15894585, 23108216, 25019244]; propanal [PMID 26079696]; protein kinase inhibitor [PMID 28003376]; pyrethrins [PMID 35321623]; quercetin [PMID 15611226, 16601352]; silicon dioxide [PMID 25895662]; silver molecular entity [PMID 30096344]; simvastatin [PMID 16387846, 17169357]; sodium aurothiosulfate [PMID 25458486]; sodium dodecyl sulfate [PMID 17936526]; tetrathiomolybdate(2-) [PMID 19323979]; thimerosal [PMID 27188386]; valproic acid [PMID 23179753, 25091725, 25979313, 27188386, 29154799]; vemurafenib [PMID 27169980]; vorinostat [PMID 27188386]; zoledronic acid [PMID 24714768].
CD40 is in a complex with RORA.